Pathway figure: Cellular signal pathway diagram of hypothermia at 2 h after temperature intervention
Paper: Hypothermia regulates mitophagy and apoptosis via PINK1/Parkin-VDAC 3 signaling pathway during oxygen-glucose deprivation/recovery injury. Luying Zhang, et al. Sci Rep. 2025;15(NA). PMC11806084, F7
Candidate Homo sapiens genes, from OCR of the figure and alias matching: FGFR1, PINK1, BCL2, BECN1, CASP1, CASP2, CASP4, CASP5, CASP6, CASP8, CASP9, CASP10, CASP12, CASP14, CASP3, CASP7, BLCAP, CHMP2A, VDAC3, VDAC1P5, GTF2H1, SQSTM1, KHDRBS1, NUP62, DCTN4

Caption: Cellular signal pathway diagram of hypothermia at 2 h after temperature intervention. On the one hand, hypothermia promoted the expression of Cleaved PINK1 at first, and then recruited Parkin onto the outer mitochondrial membrane, thereby decreasing the expression of VDAC3 as well as SQSTM/p62, and then increased the ratio of LC3B II/LC3B I and reduced the release of Cyt C via decreasing mPTP opening, subsequently reduced the expression of downstream proapoptotic proteins such as cleaved caspase3 and caspase3 during OGD/R. Finally, hypothermia provided neuroprotective effects via alleviating apoptosis and promoting mitophagy. On the other hand, hypothermia increased the expression of Bcl-2 and Beclin-1 through disrupting the interaction between Bcl-2 and Beclin-1 during OGD/R, alleviating apoptosis and promoting mitophagy in the end. Thus, hypothermia provided neuroprotective effects via activating the PINK1/Parkin-VDAC3 signaling pathway
